Organism: Homo sapiens

Receptors in cell-cell communication lists:
- AR (Androgen receptor): listed by OmniPath ligrecextra

Ligand: HSD17B3
Protein name: 17-beta-hydroxysteroid dehydrogenase type 3